Nfkb2 (MGI:MGI:1099800)
Organism: Mus musculus
Type: Gene Ontology causal activity model

Annotated activities:
- Nfkb2 has DNA-binding transcription factor activity; part of non-canonical NF-kappaB signal transduction (occurs in T cell) [direct assay: PMID 22880094, PMID 23583643]
- Nfkb2 acts causally upstream of or within spleen development (results in development of spleen marginal zone) [mutant phenotype: PMID 10586052]
- Nfkb2 acts causally upstream of or within germinal center formation [mutant phenotype: PMID 10586052]
- Nfkb2 acts causally upstream of or within follicular dendritic cell differentiation (occurs in spleen germinal center; results in acquisition of features of follicular dendritic cell) [mutant phenotype: PMID 10586052]
- Nfkb2 acts causally upstream of or within lymph node development [author statement supported by traceable reference: PMID 10687308]
- Nfkb2 acts causally upstream of or within extracellular matrix organization (occurs in spleen marginal zone) [mutant phenotype: PMID 10586052]
Other statements:
- Nfkb2 (located in nucleus (part of trophoblast cell)) [direct assay: PMID 10402669]